Linuron: biotransformation pathway (enviPath, EAWAG-SOIL)

Under aerobic conditions linuron was moderately degraded in soil, with a half-life of between 20 and 140 days. The mineralisation was very poor. Degradation of linuron lead to the major metabolite desmethyl-linuron. In addition, minor metabolites desmethoxy-linuron and norlinuron were observed.